Intellectual developmental disorder with speech delay and dysmorphic facies
KEGG disease H02700
Category: Mental and behavioural disorder

Intellectual developmental disorder (IDD) with speech delay and dysmorphic facies is a group of disorders characterized by speech difficulty and intellectual disability. It has been reported that mutations in genes encoding factors mediating mRNA decay are associated with intellectual disability.

## Genes
* (IDDILF) DDX6 (DEAD-box helicase 6)
* (IDDSADF) CNOT3 (CCR4-NOT transcription complex subunit 3)
* (IDNADFS) CNOT2 (CCR4-NOT transcription complex subunit 2)

## Pathways
* RNA degradation (hsa03018)

## Subgroups
* IDD with impaired language and dysmorphic facies (IDDILF)
* IDD with speech delay, autism, and dysmorphic facies (IDDSADF)
* IDD with nasal speech, dysmorphic facies, and skeletal anomalies (IDNADFS)

## Classification
* Human diseases in ICD-11 classification > 20 Developmental anomalies > LD90  Conditions with disorders of intellectual development as a relevant clinical feature

## Cross-references
* ICD-11: LD90.Y
* MeSH: D008607
* OMIM: 618653 618672 618608

## References
* Weil D et al. Mutations in genes encoding regulators of mRNA decapping and translation initiation: links to intellectual disability. Biochem Soc Trans 48:1199-1211 (2020) doi:10.1042/BST20200109
* Balak C et al. Rare De Novo Missense Variants in RNA Helicase DDX6 Cause Intellectual Disability and Dysmorphic Features and Lead to P-Body Defects and RNA Dysregulation. Am J Hum Genet 105:509-525 (2019) PMID:31422817 [IDDILF]
* Martin R et al. De novo variants in CNOT3 cause a variable neurodevelopmental disorder. Eur J Hum Genet 27:1677-1682 (2019) PMID:31201375 [IDDSADF]
* Niceta M et al. Delineation of the clinical profile of CNOT2 haploinsufficiency and overview of the IDNADFS phenotype. Clin Genet 103:156-166 (2023) PMID:36224108 [IDNADFS]
